Myeloid Leukemia, Chronic
Organism: Homo sapiens
Source: DisGeNet, disease

Members (28):
1. ABL1, ALOX5, ASXL1, BCR, BIRC5, BMAL1, BRAF, CA9, CRY1, CRY2, CSF3R, ETNK1, GSTP1, HMMR, HSPA5, IFNA2, JAK2, MAPK14, NRAS, PER1, PER2, PER3, PRAME, PRTN3, RUNX1, SETBP1, TERT, WT1